Mathematical analysis of antiretroviral therapy aimed at HIV-1 eradication or maintenance of low viral loads (CellML model, repository ModelEngineering/ExplorerSB)

Publication: PMID 9628841

This CellML model has been built with the differential expressions (equations 1-10) in Wein et al.'s 1998 paper. This CellML runs in both OpenCell and COR and the units are consistent. Parameter values are taken from table 1 in the paper, and r1=0.9, p1=0.99, r2=p2=0.25 (as in figure 3). However the CellML model does not recreate the results published in figure 3.
ABSTRACT: Motivated by the ability of combinations of antiretroviral agents to sustain viral suppression in HIV-1-infected individuals, we analyse the transient and steady-state behavior of a mathematical model of HIV-1 dynamics in vivo in order to predict whether these drug regimens can eradicate HIV-1 or maintain viral loads at low levels. The model incorporates two cell types (CD4+ T cells and a long-lived pool of cells), two strains of virus (drug-sensitive wild type and drug-resistant mutant) and two types of antiretroviral agents (reverse transcriptase and protease inhibitors). The transient behavior of the cells and virus and the eventual eradication of the virus are determined primarily by the strength of the combination therapy against the mutant strain and the maximum achievable increase in the uninfected CD4+ T cell concentration. We also predict, if the parameters of the model remain constant during therapy, that less intensive maintenance regimens will be unable to maintain low viral loads for extensive periods of time. However, if the reduction in viral load produced by therapy reduces the state of activation of the immune system, the number of cells susceptible for HIV-1 infection may decrease even though total CD4+ T cells increase. Our model predicts that if this occurs strong inductive therapy that reduces viral load followed by weaker maintenance regimes may succeed.
The original paper reference is cited below:
Mathematical analysis of antiretroviral therapy aimed at HIV-1 eradication or maintenance of low viral loads, Wein L, D'Amato R, Perelson A, 1998, Journal of Theoretical Biology, 192, 81-98. PubMed ID: 9628841

Component uninfected_CD4
  values: T = 178.81 cells per mm3, s = 0 cells per mm3 day, lambda = 0.01 per day, Tmax = 450 cells per mm3, mu = 0.0014 per day
  d(T)/dtime = s + lambda * T * (1 - (T + T1_star + T2_star) / Tmax) - mu * T - k1 * (1 - r1) * T * V1_I - k2 * (1 - r2) * T * V2_I
Component uninfected_long_lived_cells
  values: M = 49.2 cells per mm3, lambda_M = 2 cells per mm3 day, mu_M = 0.04 per day
  d(M)/dtime = lambda_M - mu_M * M - k1_M * (1 - r1) * M * V1_I - k2_M * (1 - r2) * M * V2_I
Component productively_infected_CD4
  values: T1_star = 1.19 cells per mm3, m11 = 1, k1 = 3.43e-08 ml per virons day, m21 = 3.4e-05, k2 = 3.43e-08 ml per virons day, delta1 = 0.69 per day, T2_star = 0.004 cells per mm3, m22 = 1, m12 = 3.4e-05, delta2 = 0.69 per day
  d(T1_star)/dtime = m11 * k1 * (1 - r1) * T * V1_I + m21 * k2 * (1 - r2) * T * V2_I - delta1 * T1_star
  d(T2_star)/dtime = m22 * k2 * (1 - r2) * T * V2_I + m12 * k1 * (1 - r1) * T * V1_I - delta2 * T2_star
Component productively_infected_long_lived_cells
  values: M1_star = 0.49 cells per mm3, k1_M = 4.67e-09 ml per virons day, k2_M = 4.67e-09 ml per virons day, delta1_M = 0.062 per day, M2_star = 0.0017 cells per mm3, delta2_M = 0.062 per day
  d(M1_star)/dtime = m11 * k1_M * (1 - r1) * M * V1_I + m21 * k2_M * (1 - r2) * M * V2_I - delta1_M * M1_star
  d(M2_star)/dtime = m22 * k2_M * (1 - r2) * M * V2_I + m12 * k1_M * (1 - r1) * M * V1_I - delta2_M * M2_star
Component virus_strain1
  values: V1_I = 133500 virons per ml, N1 = 480.1 virons per cell, N1_M = 534.4 virons per cell, V1 = 133500 virons per ml, c1 = 3.07 per day
  d(V1_I)/dtime = (1 - p1) * N1 * delta1 * T1_star + (1 - p1) * N1_M * delta1_M * M1_star - c1 * V1_I
  d(V1)/dtime = N1 * delta1 * T1_star + N1_M * delta1_M * M1_star - c1 * V1
Component virus_strain2
  values: V2_I = 450 virons per ml, N2 = 475.3 virons per cell, N2_M = 529 virons per cell, c2 = 3.07 per day, V2 = 450 virons per ml
  d(V2_I)/dtime = (1 - p2) * N2 * delta2 * T2_star + (1 - p2) * N2_M * delta2_M * M2_star - c2 * V2_I
  d(V2)/dtime = N2 * delta2 * T2_star + N2_M * delta2_M * M2_star - c2 * V2
Component drug_parameters
  values: r1 = 0.9, r2 = 0.25, p1 = 0.99, p2 = 0.25